Osteopontin in the progression of solid organ tumour
The role of osteopontin in the progression of solid organ tumour. Hailin Zhao, et al. Cell Death Dis. 2018 Mar;9(3):356. PMC5834520, F1

a The schematic representation of the location of OPN on human chromosome 4.OPN is at location 4q22.1. Genes encompassed within a 600 kb region on chromosome 4 encodes several noncollagenous bone and dentin proteins including OPN, bone sialoprotein(BSP), dentin matrix protein I (DMPI) and dentin sialophosphoportin (DSPP). All of them are classified as small intergrin-binding ligand N-linked glycoprotein (SIBLING) family proteins. b The signalling pathway of osteopontin. Osteopontin binds integrin α4β1 which causes degradation of phospharylated inhibitor of nuclear factor kappa-B kinase subunit beta (IKKβ). Inhibitor of nuclear transcription factor kappa-B (IκBα) and nuclear transcription factor kappa-B (NF-κB; p50 and p65) are both freed following this process. IκBα is degraded by the ubiquitination pathway, while NF-κB enters the cell nucleus where it is phosphorylated and it enhances the expression of pro-survival genes. Moreover, upon binding of osteopontin to integrin α4β1, phosphorylated IKKβ causes inactivation of Forkhead box O3 (FOXO3A). Active FOXO3A is important in decreasing the expression of anti-survival genes such as BIM, BAK and BAX which cause caspase activation and cell apoptosis via mitochondrion and release of cytochrome c. Activation of OPN mediate a diverse range of cellular function, including cell survival/ proliferation, cell-cycle progression, cell migration, endothelial mesenchymal transition, T cell activation, cytokine production, fibrosis, angiogenesis and bone calcification and mineralisation

Candidate Homo sapiens genes, from OCR of the figure and alias matching: DMP1, DSPP, BAX
Candidate Mus musculus genes, from OCR of the figure and alias matching: Bsp, Dmp1, Dspp, Bax
